N-terminal N,N-dimethyl-L-seryl-L-prolyl-L-lysyl-[protein] (cpd42603) in ModelSEED biochemistry

Formed in:
- S-Adenosyl-L-methionine + N-terminal N-methyl-L-seryl-L-prolyl-L-lysyl-[protein] <=> S-Adenosyl-homocysteine + H+ + N-terminal N,N-dimethyl-L-seryl-L-prolyl-L-lysyl-[protein] (rxn53751)
Consumed in:
- S-Adenosyl-L-methionine + N-terminal N,N-dimethyl-L-seryl-L-prolyl-L-lysyl-[protein] <=> S-Adenosyl-homocysteine + H+ + N-terminal N,N,N-trimethyl-L-seryl-L-prolyl-L-lysyl-[protein] (rxn53752)